L-tryptophan biosynthesis in Paraburkholderia phymatum (strain DSM 17167 / CIP 108236 / LMG 21445 / STM815) (Burkholderia phymatum)

Class: Amino-acid biosynthesis

Sub-pathway: L-tryptophan from chorismate
Step 2 of 5: Anthranilate phosphoribosyltransferase, gene trpD (Bphy_2700), UniProt B2JHI7, EC 2.4.2.18
  N-(5-phospho-beta-D-ribosyl)anthranilate + diphosphate = 5-phospho-alpha-D-ribose 1-diphosphate + anthranilate [RHEA:11768]
  Cofactors: Mg(2+)
  Function: Catalyzes the transfer of the phosphoribosyl group of 5-phosphorylribose-1-pyrophosphate (PRPP) to anthranilate to yield N-(5'-phosphoribosyl)-anthranilate (PRA).
  Evidence for the pathway: by sequence model
Step 4 of 5: Indole-3-glycerol phosphate synthase, gene trpC (Bphy_2701), UniProt B2JHI8, EC 4.1.1.48
  1-(2-carboxyphenylamino)-1-deoxy-D-ribulose 5-phosphate + H(+) = (1S,2R)-1-C-(indol-3-yl)glycerol 3-phosphate + CO2 + H2O [RHEA:23476]
  Evidence for the pathway: by sequence model
Step 5 of 5: Tryptophan synthase alpha chain, gene trpA (Bphy_4376), UniProt B2JQF0, EC 4.2.1.20
  (1S,2R)-1-C-(indol-3-yl)glycerol 3-phosphate + L-serine = D-glyceraldehyde 3-phosphate + L-tryptophan + H2O [RHEA:10532]
  Evidence for the pathway: by sequence model
